iKS1317 (BioModels BIOMD0000001087): Exchange and demand reactions
Organism: an unnamed organism
232 reactions.

Boundary reactions, cytoplasm, leaves the system: 2-(Hydroxymethyl)phenol; p-Cresol; 5'-deoxyribose; Aminoacetaldehyde; E-3-carboxy-2-pentenedioate 6-methyl ester; Actinorhodin; S-Adenosyl-4-methylthio-2-oxobutanoate; Dialuric acid; L-ectoine; germicidin A; germicidin B; germicidin C; germicidin D; mycothiol (reduced); undecylprodigiosin; methylenomycin A; methylenomycin B; Geosmin; (-)-Germacrene D; Albaflavenone; Streptorubin B.
Boundary reactions, extracellular, leaves the system: 1,4-alpha-D-glucan; 1,5-Diaminopentane; 1-alpha-D-Galactosyl-myo-inositol; 2',3'-Cyclic AMP; 2',3'-Cyclic CMP; 2',3'-Cyclic GMP; 2',3'-Cyclic UMP; meso-2,6-Diaminoheptanedioate; 2-Dehydro-3-deoxy-D-gluconate; 3'-AMP; 3'-cmp; 3'-GMP; 3'-UMP; 4-Aminobutanoate; 5-Dehydro-D-gluconate; 5-Methylthio-D-ribose; D-Arabinitol; Acetate; Acetaldehyde; N-Acetyl-D-glucosamine; O-Acetyl-L-serine; Adenine; Adenosine; Agmatine; 2-Oxoglutarate; D-Alanyl-D-alanine; beta-Alanine; D-Alanine; L-Alanine; Allantoin; AMP; L-Arabinose; L-Arginine; L-Asparagine; arsenite; L-Aspartate; (R)-3-Hydroxybutanoate; Biotin; Cobinamide; Cob(I)alamin; Cadmium; calcium-dependent antibiotics 2b; Cellobiose; Choline; N,N'-diacetylchitobiose; Citrate; CMP; Coelichelin (unloaded); Cytosine; Cu+; L-Cysteine; Cytidine; Deoxyadenosine; dAMP; dCMP; Deoxycytidine; Ferrioxamine B (unloaded); Ferrioxamine E (unloaded); dGMP; Deoxyguanosine; Dihydroxyacetone; dIMP; Deoxyinosine; Deoxyribose; dTMP; dUMP; Deoxyuridine; Epimelibiose; Ethanolamine; Ethanol; Formaldehyde; Ferricoelichelin; Ferrioxamine B; Ferrioxamine E; Formate; D-Fructose; Fumarate; sn-Glycero-3-phosphocholine; sn-Glycero-3-phosphoethanolamine; Glycerophosphoglycerol; sn-Glycero-3-phospho-1-inositol; Glycerophosphoserine; gamma-actinorhodin; D-Galactose; D-Galactonate; Galactosylglycerol; D-Gluconate; D-Glucarate; L-Glutamine; L-Glutamate; Glycine; D-Glyceraldehyde; Glycine betaine; Glycerol; Glycerol 3-phosphate; Glycolate; (R)-Glycerate; GMP; Guanosine; Guanine; Hydrogen peroxide; Hydrogen sulfide; L-Histidine; L-Homoserine; L-Idonate; L-Isoleucine; IMP; Indole; myo-Inositol; Inosine; D-Lactate; L-Lactate; L-alanine-D-glutamate; Lactose; L-Leucine; Lipoate; L-Lysine; L-Lyxose; L-Malate; Maltose; Maltoheptaose; Maltohexaose; Maltopentaose; Maltotriose; Maltotetraose; D-Mannose; Melibiose; Melibiitol; Methanol; L-Methionine; D-Mannitol; Nitrous oxide; Nicotinate; NMN; Nitric oxide; Nitrite; Nitrate; Ornithine; Orotate; Phenylacetaldehyde; L-Phenylalanine; (R)-Pantothenate; Propionate (n-C3:0); L-Proline; Putrescine; Pyridoxamine; Pyridoxal; Pyridoxine; Pyruvate; Raffinose.
Boundary reactions, extracellular, leaves the system: D-Ribose; L-Rhamnose; Salicin; D-Sorbitol; L-Serine; Shikimate; Spermidine; Succinate; D-tartrate; Taurine; Thiamin; L-Threonine; Thymine; Thymidine; Trehalose; L-Tryptophan; L-Tyrosine; UMP; Uracil; Urea; Uridine; L-Valine; Vanillate; Xanthine; Xanthosine 5'-phosphate; Xanthosine; D-Xylose; Xylitol; anthranilate; citrulline; L,L-diaminopimelate; DARABINOSE; D-Lyxose; D-serine; D-glucosamine; hydroxymethylpyrimidine; hypoxanthine; phenylacetate; sucrose.
Boundary reactions, extracellular, both ways: Calcium; Chloride; CO2; Co2+; Cu2+; Fe2+; Fe3+; D-Glucose; H+; H2O; potassium; magnesium; Mn2+; Molybdate; Sodium; Ammonium; nickel; O2; Phosphate; Sulfate; Tungstate; Zinc.